S-adenosyl-L-methionine biosynthesis in Mycoplasma capricolum subsp. capricolum (strain California kid / ATCC 27343 / NCTC 10154)

Class: Amino-acid biosynthesis

Sub-pathway: S-adenosyl-L-methionine from L-methionine
Step 1 of 1: S-adenosylmethionine synthase, gene metK (MCAP_0478), UniProt Q2SS11, EC 2.5.1.6
  L-methionine + ATP + H2O = S-adenosyl-L-methionine + phosphate + diphosphate [RHEA:21080]
  Cofactors: Mg(2+), K(+)
  Location: Cytoplasm
  Evidence for the pathway: by sequence model
